SNR161 (SGD:S000087162)
Organism: Saccharomyces cerevisiae S288C
Type: Gene Ontology causal activity model

Annotated activities:
- SNR161 acts in rRNA pseudouridine synthesis [mutant phenotype: PMID 15306656]
- SNR161 has rRNA pseudouridylation guide activity [mutant phenotype: PMID 15306656]
Other statements:
- SNR161 (located in nucleolus) [curator inference: PMID 15306656]
- SNR161 (part of box H/ACA snoRNP complex) [physical interaction: PMID 15923376]